H1-10
Organism: Homo sapiens
Identifier: Q92522
Protein name: Histone H1.10

Regulation collected from pathway and interaction resources:
1. ESR1 (Estrogen receptor) regulates transcription of H1-10 [HTRIdb; PMID 18414489]

Intercellular roles and location: intracellular